# [protein]-arginine 3-hydroxylase / protease
KEGG ortholog K10277
Symbol: KDM8, JMJD5
EC: 1.14.11.73, 3.4.-.-

Genes in model organisms
* Homo sapiens (human): KDM8
* Mus musculus (house mouse): Kdm8
* Drosophila melanogaster (fruit fly): JMJD5
* Caenorhabditis elegans (nematode): jmjd-5
* Rattus norvegicus (rat): Kdm8
